FBXL8: pathway-derived functional interactions
Reactome functional interaction network. Organism: Homo sapiens.

FBXL8 acts on [catalysis, same complex, shared input] UBE2A.
FBXL8 acts on and is acted on by [catalysis, same complex, shared input] CCDC22, COMMD1, CUL1, DCUN1D3, RBX1, RPS27A, SKP1, UBA52, UBB, UBC.
FBXL8 acts on and is acted on by [catalysis, shared input] BTRC, CCNF, DTX3L, FBXL12, FBXL13, FBXL14, FBXL15, FBXL16, FBXL18, FBXL19, FBXL20, FBXL21P, FBXL22, FBXL3, FBXL4, FBXL5, FBXL7, FBXO10, FBXO11, FBXO15, FBXO17, FBXO2, FBXO21, FBXO22, FBXO27, FBXO30, FBXO31, FBXO32, FBXO4, FBXO40, FBXO41, FBXO44, FBXO6, FBXO7, FBXO9, FBXW10, FBXW11, FBXW12, FBXW2, FBXW4, FBXW5, FBXW7, FBXW8, FBXW9, HECTD2, HERC5, HERC6, HUWE1, LMO7, LONRF1, MIB2, MYLIP, NEDD4L, RBBP6, RBCK1, RLIM, RNF114, RNF115, RNF144B, RNF19A, RNF19B, RNF213, RNF217, SIAH1, SIAH2, SKP2, SMURF2, SPSB1, TRIM21, TRIM36, TRIM69, TRIP12, UBR2, UNKL, WSB1, ZNRF1, ZNRF2.
FBXL8 is acted on by [catalysis, inhibition, same complex, shared input] DCUN1D1, NEDD8, UBE2M.
FBXL8 is acted on by [catalysis] COPS2, COPS3, COPS4, COPS5, COPS6, COPS7A, COPS7B, COPS8, GPS1.
FBXL8 is functionally linked, without direction, to [same complex, shared input] CAND1.